Pathway figure: Pentose phosphate pathway and cancer
Paper: The pentose phosphate pathway and cancer. Krushna C. Patra, et al. Trends Biochem Sci. ;39(8):347-354. PMC4329227, Figure 2
Text mining of the figure suggests these Homo sapiens genes: ATM, SRC, TKT, RPE, TIGAR, MTOR, MYC

Caption: By transcriptional upregulation of TIGAR, p53 increases the flux of glucose to the PPP. By contrast, p53 was shown to inhibit G6PDH activity through protein-protein interaction. Oxidation and glycosylation, two post-translational modifications, inhibit the glycolytic enzymes PKM2 and PFK1, respectively, and re-route the glycolytic flux towards oxidative PPP. ATM, Ras, PI3K/Akt and Src positively influence G6PDH activity through several mechanisms. In addition, several oncoproteins modulate the PPP by transcriptional up-regulation of several enzymes that affect the PPP directly or indirectly (Inset) (Transcriptional regulations are showed by red arrows. (For details see text). Abbreviations: HKs: Hexokinases, PFK1: Phosphofructo Kinase-1, TIGAR: TP53-inducible glycolysis and apoptosis regulator, PGM: Phosphoglycerate Mutase, PKM2: Pyruvate Kinase Muscle isoform-2, ATM: Ataxia Telangiectasia Mutated, G6PDH: Glucose-6 Phosphate Dehydrogenase, 6PGDH: 6-Phosphogluconate Dehydrogenase, RPI: Ribulose-5-Phoshate Isomerase, RPE: Ribulose-5-Phoshate Epimerase, TKT: Transketolase, TALDO: Transaldolase, mTOR: Mammalian target of rapamycin, NRF2: Nuclear factor erythroid 2–related factor 2.
